Feudomycin A (cpd09181) in ModelSEED biochemistry

formula C27H32NO9, charge 1, mass 514.0; SMILES CC[C@]1(O)Cc2c(O)c3c(c(O)c2[C@@H](O[C@H]2C[C@H]([NH3+])[C@H](O)[C@H](C)O2)C1)C(=O)c1c(OC)cccc1C3=O; InChIKey XAMIMZAWZUSOPA-JIGXQNLBSA-O

Synonyms: (1S,3S)-3-ethyl-3,5,12-trihydroxy-10-methoxy-6,11-dioxo-1,2,3,4,6,11-hexahydrotetracen-1-yl 3-azaniumyl-2,3,6-trideoxy-alpha-L-lyxo-hexopyranoside; 13-Deoxydaunorubicin; 13-deoxydaunorubicin

KEGG C12429; MetaCyc CPD-15733; ChEBI 75297

Formed in:
- 13-Deoxycarminomycin <=> Feudomycin A (rxn04519, EC 2.1.1.-)
- S-Adenosyl-L-methionine + 13-Deoxycarminomycin <=> S-Adenosyl-homocysteine + H+ + Feudomycin A (rxn39752)
Consumed in:
- Feudomycin A => 13-Dihydrodaunorubicin (rxn04520)
- NADPH + O2 + H+ + Feudomycin A => H2O + NADP + (13S)-13-Dihydrodaunorubicin (rxn15636)
- NADPH + O2 + H+ + Feudomycin A => H2O + NADP + 13-Dihydrodaunorubicin (rxn39753, EC 1.14.13.181)